4-methylesculetin
organism not stated, Comparative Toxicogenomics Database, MeSH C570020

Interactions in context:
- 4-methylesculetin inhibits the reaction [IL1B protein results in increased secretion of CXCL8 protein] (PMID 22119283)
